pseudouridine kinase
EC 2.7.1.83
Class: Transferases > Transferring phosphorus-containing groups > Phosphotransferases with an alcohol group as acceptor
Systematic name: ATP:pseudouridine 5'-phosphotransferase
Also called: pseudouridine kinase (phosphorylating)

[Reaction]
  ATP + pseudouridine = ADP + pseudouridine 5'-phosphate

[Reactions in KEGG]
  ATP + Pseudouridine <=> ADP + Pseudouridine 5'-phosphate (R03315)

[Substrates]
  ATP; pseudouridine

[Products]
  ADP; pseudouridine 5'-phosphate

[Pathways]
  Pyrimidine metabolism (map00240)
  Metabolic pathways (map01100)

[Orthologs]
  pseudouridine kinase (psuK, K16328): E. coli psuK
  pseudouridylate synthase / pseudouridine kinase (K16330)

[History]
  EC 2.7.1.83 created 1976

[References]
  Solomon LR and Breitman TR. Pseudouridine kinase of escherichia coli: a new enzyme. Biochem Biophys Res Commun 44:299-304 (1971) PMID:4334133
